TLS (Trans Lesion Synthesis)
Signalling relations curated in SPIKE. Organism: Homo sapiens.
Repair of large adducts to the DNA by error-prone DNA polymerases of the Y and beta families

- Upstream: POLN activates (+) TLS [Zietlow 2009, PMID 19908865] [Moldovan 2010, PMID 19995904]
- Upstream: POLM activates (+) TLS by mrna stability [Mogi 2008, PMID 18068156]
- Upstream: POLH activates (+) TLS [Auclair 2010, PMID 20457011] [Mogi 2008, PMID 18068156]
- Upstream: REV3L activates (+) TLS [Sz?ts 2008, PMID 18953031]
- Upstream: POLI activates (+) TLS [Soria 2009, PMID 19806028]
- Upstream: POLQ activates (+) TLS [Yuasa 2006, PMID 16824193]
- Interacts with: ICL [PMID 18068156]